Aurachin A
KEGG compound C21875

[Properties]
* Formula: C25H33NO3
* Exact mass: 395.2460
* Mol weight: 395.53

[Reactions]
* Aurachin B epoxide <=> Aurachin A (R12054)

[Pathways]
* Biosynthesis of various antibiotics (map00998)
* Metabolic pathways (map01100)
* Biosynthesis of secondary metabolites (map01110)

[Modules]
* Aurachin biosynthesis, anthranilate => aurachin A (M00848)

[Classification]
* Secondary metabolites in pathway maps [br08011.html] > Biosynthetic pathways and modules of secondary metabolites

[Cross-references]
* CAS: 108354-15-0
